Desmosterol (made or released through DHCR7)
Organism: Homo sapiens

Receptors in cell-cell communication lists:
- NR1H2 (Oxysterols receptor LXR-beta): listed by CellChatDB v2, CellPhoneDB v5; Desmosterol signalling; non-protein signaling; Signaling by Cholesterol/Desmosterol; ligand-receptor
- NR1H3 (Oxysterols receptor LXR-alpha): listed by CellChatDB v2, CellPhoneDB v5; Desmosterol signalling; non-protein signaling; Signaling by Cholesterol/Desmosterol; ligand-receptor